Chymopapain Drug Metabolism (SMP0128086)

Organism: Homo sapiens
Category: Metabolic

Compounds and other labels in the diagram
Amino acids; Chymopapain; Protein